Pathway figure: Morphological characteristics and transcriptome analysis at different anther development stages of the male sterile mutant MS7–2 in Wucai (Brassica campestris L.)
Paper: Morphological characteristics and transcriptome analysis at different anther development stages of the male sterile mutant MS7–2 in Wucai (Brassica campestris L.). Jian Wang, et al. BMC Genomics. 2021;22:654. PMC8436512, F9

Caption: Related metabolic pathways and regulation of the phenylpropanoid biosynthesis pathway of MS7–2 and MF7–2
